Reaction: 2-Hydroxy-3-methylbenzalpyruvate + H2O <=> 3-Methylsalicylaldehyde + Pyruvate
KEGG reaction R06913

Equation:
2-Hydroxy-3-methylbenzalpyruvate + H2O <=> 3-Methylsalicylaldehyde + Pyruvate

Compounds:
  H2O (C00001, H2O)
  Pyruvate (C00022, C3H4O3)
  2-Hydroxy-3-methylbenzalpyruvate (C14086, C11H10O4)
  3-Methylsalicylaldehyde (C14087, C8H8O2)

Substrate-product pairs:
  2-Hydroxy-3-methylbenzalpyruvate / 3-Methylsalicylaldehyde (RC00924)
  Pyruvate / 2-Hydroxy-3-methylbenzalpyruvate (RC00936)

Pathways:
  Naphthalene degradation (map00626)
  Microbial metabolism in diverse environments (map01120)
  Degradation of aromatic compounds (map01220)

Enzymes:
  (EC 4.2.1.-)

Comment:
  2-hydroxy-3-methylbenzalpyruvate hydratase-aldolase
